Col1a2 (MGI:MGI:88468)
GO-CAM causal activity model. Organism: Mus musculus.

Annotated activities:
- Col1a2 has SMAD binding; input Smad7 [PMID 14559231]
- Col1a2 has SMAD binding; input Smad3 [PMID 14559231]
- Col1a2 has SMAD binding; input Smad4 [PMID 14559231]
- Col1a2 acts causally upstream of or within cellular response to amino acid stimulus (occurs in liver) [PMID 20548288]
- Col1a2 acts causally upstream of or within collagen metabolic process [PMID 22910579]
- Col1a2 acts causally upstream of or within protein heterotrimerization [PMID 9213002]
- Col1a2 acts causally upstream of or within bone mineralization [PMID 22910579]
- Col1a2 acts causally upstream of or within extracellular matrix assembly [PMID 22910579]
- Col1a2 has platelet-derived growth factor binding [GO_REF:0000008]
- Col1a2 has protein binding; input Col1a1 [PMID 9213002]
- Col1a2 has protein binding [PMID 7629088]
Other statements:
- Col1a2 (located in extracellular matrix (part of cornea stroma)) [PMID 34368841]
- Col1a2 (located in extracellular region) [PMID 20053668]
- Col1a2 (part of collagen trimer (located in fibroblast (part of dermis))) [PMID 10608859]
- Col1a2 (part of collagen trimer (part of skin)) [PMID 8686743]
- Col1a2 (part of collagen trimer) [PMID 17662583]
- Col1a2 (part of collagen type I trimer) [PMID 7825727]